MNXR137396: Fatty acid permease

Reaction: C24-acid (MNXM10851) [side 1] = C24-CoA (MNXM7142) [side 2]
Not balanced or not checked. Transport between compartments.

The same reaction in each source database:
- ModelSEED rxn13161 (Fatty acid permease; Uc24): C24-CoA [outside] = C24-acid [inside]
